Immune evasive attributes of SpA
Staphylococcus aureus vaccines: Deviating from the carol. Dominique Missiakas, et al. J Exp Med. 2016 Aug 22;213(9):1645-1653. PMC4995089, F4

Immune evasive attributes of SpA. SpA coats the surface of S. aureus and binds the Fcγ domain of antibodies to block their effector functions and inhibit opsonophagocytosis. Cell wall–anchored SpA is released from the bacterial surface by murein hydrolases and cross-links B cell receptors of VH3 clonal B lymphocytes. SpA induces B cell proliferation and maturation into antibody-secreting cells (ASC) via a pathway requiring CD4 T cells, MHC class II activation, activation-induced cytidine deamination (AID), and somatic hypermutation (SHM) for the secretion of mature antibodies. SpA induces the secretion VH3 clonal antibodies that are nonreactive to staphylococcal antigens. The B cell superantigen activity is dependent on the peptidoglycan modification of SpA and on RIPK2 signaling by immune cells.

Text mining of the figure suggests these Homo sapiens genes: CD40, CD4, RIPK2
